A drug

## Properties
Formula: C19H33NO2. HCl
Exact mass: 343.2278
Mol weight: 343.93

## Efficacy
Immunosuppressant, Sphingosine-1-phosphate receptor agonist

## Diseases
Multiple sclerosis

## Targets
S1PR1

## Pathways of the targets
Sphingolipid signaling pathway (hsa04071)
Neuroactive ligand-receptor interaction (hsa04080)

## Metabolism
Enzyme: CYP4F2

## Class
Metabolizing enzyme substrate
DG02980  CYP4F2 substrate

Name of this drug: Fingolimod hydrochloride (JAN/USAN)
KEGG drug D04187
Also called: Gilenya (TN)

## Classification
Anatomical Therapeutic Chemical (ATC) classification > L ANTINEOPLASTIC AND IMMUNOMODULATING AGENTS > L04 IMMUNOSUPPRESSANTS > L04A IMMUNOSUPPRESSANTS > L04AE Sphingosine-1-phosphate (S1P) receptor modulators > L04AE01 Fingolimod
USP drug classification > Central Nervous System Agents > Multiple Sclerosis Agents > Fingolimod
Therapeutic category of drugs in Japan > 3  Agents affecting metabolism > 39  Other agents affecting metabolism > 399  Miscellaneous > 3999  Others
Drug groups > Metabolizing enzyme substrate > DG02980  CYP4F2 substrate > DG00741  Fingolimod
Target-based classification of drugs > G Protein-coupled receptors > Rhodopsin family > Sphingolipid > S1PR1
New drug approvals in the USA [br08319.html] > New molecular entities and new therapeutic biological products
New drug approvals in Europe [br08329.html] > European public assessment reports (EPAR) authorised medicine
New drug approvals in Japan [br08318.html] > Drugs with new active ingredients
New drug approvals in the USA, Europe and Japan [br08328.html] > Approval dates by FDA, EMA and PMDA
Drug metabolizing enzymes and transporters [br08309.html] > Drug metabolizing enzymes

## Comment
Sphingosine analog
Prophylaxis of organ rejection in patients receiving allogenic renal transplants
Therapeutic category: 3999
ATC code: L04AE01
Chemical structure group: DG00741
Product (DG00741): D04187<JP/US> D12549<US>

## Cross-references
CAS: 162359-56-0
PubChem: 47206133
LigandBox: D04187
